Curated chemical-gene interactions, Comparative Toxicogenomics Database
Organism: Homo sapiens

The compound results in increased expression of:
- BAX, CDKN1A, MDM2, TP53 (PMID 18034189)

The compound affects the folding of protein:
- BAX (PMID 18034189)

The compound results in increased activity of:
- CASP3 (PMID 17434952)

The compound results in increased expression of mRNA:
- FASLG (PMID 14760101)

The compound results in increased expression of protein:
- FASLG (PMID 14760101)

Interactions in context:
- AGT protein results in decreased susceptibility to the compound (PMID 11034089)
- Acetylcysteine inhibits the reaction [the compound results in increased localization of AIFM1 protein] (PMID 18034189)
- AIFM1 results in increased susceptibility to the compound (PMID 18034189)
- the compound results in increased expression of and results in increased localization of AIFM1 protein (PMID 18034189)
- AKR1B10 protein affects the susceptibility to the compound (PMID 18473730)
- ALDH1A1 protein results in decreased susceptibility to the compound (PMID 16614850, 8662658)
- ALDH1A2 protein results in decreased susceptibility to the compound (PMID 22079344)
- ALDH1B1 protein affects the susceptibility to the compound (PMID 18473730)
- ALDH2 protein results in decreased susceptibility to the compound (PMID 22079344)
- ALDH3A1 protein results in decreased susceptibility to the compound (PMID 16614850)
- Acetylcysteine inhibits the reaction [the compound affects the folding of BAX protein] (PMID 18034189)
- Acetylcysteine inhibits the reaction [the compound results in increased localization of BAX] (PMID 18034189)
- the compound results in increased expression of and results in increased localization of BAX (PMID 18034189)
- Acetylcysteine inhibits the reaction [the compound results in increased localization of ENDOG protein] (PMID 18034189)
- ENDOG results in increased susceptibility to the compound (PMID 18034189)
- the compound results in increased expression of and results in increased localization of ENDOG protein (PMID 18034189)
- TAP1 protein affects the susceptibility to the compound (PMID 18473730)
- Acetylcysteine inhibits the reaction [the compound results in increased expression of TP53] (PMID 18034189)

Effects on cell and tissue processes:
- Acetylcysteine inhibits the reaction [the compound results in increased apoptotic process], in T-Lymphocytes (PMID 18034189)
- Acetylcysteine inhibits the reaction [the compound results in increased apoptotic process], in Adipocytes, Cell Line (PMID 18034189)
- Acetylcysteine inhibits the reaction [[the compound results in increased apoptotic process] which results in increased expression of TP53], in T-Lymphocytes (PMID 18034189)
- AIFM1 mutant form inhibits the reaction [the compound results in increased apoptotic process], in Jurkat Cells (PMID 18034189)
- BCL2 inhibits the reaction [the compound results in increased apoptotic process], in Jurkat Cells (PMID 18034189)
- Buthionine Sulfoximine promotes the reaction [the compound results in increased apoptotic process], in Granulocyte Precursor Cells, Cell Line (PMID 17434952)
- Cycloheximide inhibits the reaction [the compound results in increased apoptotic process], in T-Lymphocytes (PMID 18034189)
- ENDOG mutant form inhibits the reaction [the compound results in increased apoptotic process], in Jurkat Cells (PMID 18034189)
- the compound promotes the reaction [Buthionine Sulfoximine results in increased apoptotic process], in Granulocyte Precursor Cells, Cell Line (PMID 17434952)
- the compound results in increased apoptotic process, in Granulocyte Precursor Cells, Cell Line (PMID 17434952)
- the compound results in increased apoptotic process, in Jurkat Cells (PMID 18034189)
- the compound results in increased apoptotic process, in T-Lymphocytes (PMID 18034189)
- the compound results in increased apoptotic process, in T-Lymphocytes, Tumor Cells, Cultured (PMID 18034189)
- the compound results in increased apoptotic process, in Adipocytes, Cell Line (PMID 18034189)
- [the compound results in increased apoptotic process] which results in increased expression of AIFM1, in T-Lymphocytes (PMID 18034189)
- [the compound results in increased apoptotic process] which results in increased expression of BAX, in T-Lymphocytes (PMID 18034189)
- [the compound results in increased apoptotic process] which results in increased expression of CDKN1A, in T-Lymphocytes (PMID 18034189)
- [the compound results in increased apoptotic process] which results in increased expression of ENDOG, in T-Lymphocytes (PMID 18034189)
- [the compound results in increased apoptotic process] which results in increased expression of MDM2, in T-Lymphocytes (PMID 18034189)
- [the compound results in increased apoptotic process] which results in increased expression of TP53, in T-Lymphocytes (PMID 18034189)
- Acetylcysteine inhibits the reaction [[the compound results in increased localization of BAX] affects the reaction [BAX affects regulation of mitochondrial membrane potential]], in T-Lymphocytes (PMID 18034189)
- the compound results in decreased regulation of mitochondrial membrane potential, in T-Lymphocytes (PMID 18034189)
- [the compound results in increased localization of BAX] affects the reaction [BAX affects regulation of mitochondrial membrane potential], in T-Lymphocytes (PMID 18034189)
- Acetylcysteine inhibits the reaction [the compound results in increased response to oxidative stress], in T-Lymphocytes (PMID 18034189)
- the compound results in increased response to oxidative stress, in Granulocyte Precursor Cells, Cell Line (PMID 17434952)
- the compound results in increased response to oxidative stress, in T-Lymphocytes (PMID 18034189)

Compound: perfosfamide (MeSH C011272)
